Organism: Mycobacterium tuberculosis (strain ATCC 25618 / H37Rv)

Member: Salicyl-AMP ligase / salicyl-S-ArCP synthetase, gene mbtA (Rv2384), UniProt P71716, EC 6.2.1.-, 2.7.7.-
  salicylate + ATP + H(+) = 2-hydroxybenzoyl-5'-AMP + diphosphate [RHEA:46704] PMID:17181146, PMID:9831524
  2-hydroxybenzoyl-5'-AMP + holo-[ACP] = salicyl-[ACP] + AMP + H(+) [RHEA:46708] PMID:9831524
  Regulation: Inhibited by salicyl-AMS, an acyl-AMP analog (PubMed:16407990, PubMed:17181146). Also inhibited by 5'-O-[(N-acyl)sulfamoyl]adenosines (PubMed:17967002).
  Function: Involved in the initial steps of the mycobactin biosynthetic pathway. Catalyzes the salicylation of the aryl carrier protein (ArCP) domain of MbtB through a two-step reaction. The first step is the ATP-dependent adenylation of salicylate to generate a salicyl-AMP intermediate. The second step is the transfer of this activated salicylate to MbtB to form a salicyl-ArCP domain thioester.
  Evidence for the pathway: experimental (PMID:16407990, PMID:17181146, PMID:9831524)
Member: Phenyloxazoline synthase MbtB, gene mbtB (Rv2383c), UniProt P9WQ63, EC 6.3.2.-
  Cofactors: pantetheine 4'-phosphate
  Function: Involved in the initial steps of the mycobactin biosynthetic pathway. Putatively couples activated salicylic acid with serine or threonine and cyclizes this precursor to the hydroxyphenyloxazoline ring system present in this class of siderophores. Essential for growth in macrophages.
Member: L-lysine N6-monooxygenase MbtG, gene mbtG (Rv2378c), UniProt P9WKF7, EC 1.14.13.59
  L-lysine + NADPH + O2 = N(6)-hydroxy-L-lysine + NADP(+) + H2O [RHEA:23228] PMID:16461464
  Cofactors: FAD
  Function: Flavoprotein monooxygenase required for N-hydroxylation of the two acylated lysine residues during mycobactin assembly, thus producing the hydroxamate groups necessary for iron sequestration. Is also able, but less efficiently, to hydroxylate L-lysine (non acylated) in vitro. Shows 5-fold preference for using acetylated lysine over lysine.
  Evidence for the pathway: curator inference (PMID:16461464)
Member: Salicylate synthase, gene mbtI (Rv2386c), UniProt P9WFX1, EC 5.4.99.5, 4.2.99.21, 5.4.4.2
  chorismate = isochorismate [RHEA:18985] PMID:16923875, PMID:17240979, PMID:20512795
  isochorismate = salicylate + pyruvate [RHEA:27874] PMID:16923875, PMID:17240979, PMID:20512795
  chorismate = prephenate [RHEA:13897] PMID:17240979
  Cofactors: Mg(2+)
  Regulation: Inhibited by (E)-3-(1-carboxyprop-1-enyloxy)-2-hydroxybenzoic acid (AMT), 3-(1-carboxy-2-phenylvinyloxy)-2-hydroxybenzoic acid (phenyl-AMT), 3-(1-carboxy-3-methylbut-1-enyloxy)-2-hydroxybenzoic acid, 3-(1-carboxybut-1-enyloxy)-2-hydroxybenzoic acid (ethyl-AMT), 3-(1-carboxyprop-1-enyloxy)-2-hydroxybenzoic acid (methyl-AMT), 3-(1-carboxy-2-cyclopropylethenyloxy)-2-hydroxybenzoic acid (cyclopropyl-AMT) and 3-(1-carboxy-3-methylbut-1-enyloxy)-2-hydroxybenzoic acid (isopropyl-AMT).
  Function: Involved in the incorporation of salicylate into the virulence-conferring salicylate-based siderophore mycobactin. Catalyzes the initial conversion of chorismate to yield the intermediate isochorismate (isochorismate synthase activity), and the subsequent elimination of the enolpyruvyl side chain to give salicylate (isochorismate pyruvate-lyase activity). In the absence of magnesium, MbtI displays a chorismate mutase activity and converts chorismate to prephenate.
  Evidence for the pathway: curator inference (PMID:9831524)
Member: Lysine N-acyltransferase MbtK, gene mbtK (Rv1347c), UniProt P9WK15, EC 2.3.1.-
  Function: Acyltransferase required for the direct transfer of medium- to long-chain fatty acyl moieties from a carrier protein (MbtL) on to the epsilon-amino group of lysine residue in the mycobactin core.
Member: Acyl carrier protein MbtL, gene mbtL (Rv1344), UniProt P9WQF1
  Location: Cytoplasm
  Function: Acyl carrier protein involved in the formation of acyl-S-ACP intermediates within the mycobactin biosynthesis process. The aliphatic chains carried by ACP are subsequently transferred on to the mycobactin core by MbtK.
Member: Medium/long-chain-fatty-acid--[acyl-carrier-protein] ligase MbtM, gene mbtM (Rv1345), UniProt P9WQ41, EC 6.2.1.20, 6.2.1.47
  a long-chain fatty acid + holo-[ACP] + ATP = a long-chain fatty acyl-[ACP] + AMP + diphosphate [RHEA:45588]
  a medium-chain fatty acid + holo-[ACP] + ATP = a medium-chain fatty acyl-[ACP] + AMP + diphosphate [RHEA:50460] PMID:16461464
  dodecanoate + holo-[ACP] + ATP => dodecanoyl-[ACP] + AMP + diphosphate [RHEA:63620] PMID:16461464
  dodecanoate + ATP + H(+) => dodecanoyl-AMP + diphosphate [RHEA:43712] PMID:16461464
  dodecanoyl-AMP + holo-[ACP] => dodecanoyl-[ACP] + AMP + H(+) [RHEA:46504] PMID:16461464
  Function: Activates lipidic moieties required for mycobactin biosynthesis (PubMed:16461464). Converts medium- to long-chain aliphatic fatty acids into acyl adenylate, which is further transferred on to the phosphopantetheine arm of the carrier protein MbtL (PubMed:16461464).
  Function: May play a role in virulence by supporting bacterial growth in the liver.
  Evidence for the pathway: experimental (PMID:16461464)
Member: Acyl-[acyl-carrier-protein] dehydrogenase MbtN, gene mbtN (Rv1346), UniProt P9WQF9, EC 1.3.99.-
  Cofactors: FAD
  Function: Catalyzes the dehydrogenation at the alpha-beta position of ACP-bound acyl chains. This results in the introduction of a double bond in the lipidic chain, which is further transferred to the epsilon-amino group of lysine residue in the mycobactin core by MbtK.

Pathway: mycobactin biosynthesis (siderophore biosynthesis) in Mycobacterium tuberculosis (strain ATCC 25618 / H37Rv).
